quin-C1
Type: synthetic organic

Targets:
- FPR2 [FPR2] (agonist, full agonist; pEC50 5.7; human; PMID 15308762)
- FPR2 [Fpr2] (agonist, full agonist; pEC50 6.2; mouse; PMID 23160941)